Pathway figure: Amino acid metabolism
Paper: Amino acid metabolism in health and disease. Zhe-Nan Ling, et al. Signal Transduct Target Ther. 2023;8(NA):345. PMC10497558, F1
Possible Homo sapiens genes, matched automatically to the figure's text: BRCA2, FANCD2, PSEN1, ATP8A2, WDTC1

Caption: Overview of amino acid metabolism. The human body can obtain amino acids through food digestion and absorption, tissue decomposition, internal synthesis of three ways. Amino acids in amino acid metabolism pool can be deacidified to produce amino and carbon dioxide. Or participate in the synthesis of purine, pyrimidine and other nitrogenous compounds in the transformation of metabolites; Or deamination produces α-ketoacid and NH3. According to different enzymes and pathways, α-ketoacid can produce keto bodies, or participate in oxidative energy supply or sugar and lipid synthesis; NH3 enters the urea cycle. Created with BioRender.com
